The Trp Cation Channel Auxiliary Subunit, InaF (InaF) Family (TC 8.A.135)
============================================================

Transporter Classification Database family. Class 8: Accessory Factors Involved in Transport; subclass 8.A: Auxiliary transport proteins. 9 transport systems.

8.A.135.1.1  The TRP channel auxiliary subunit, InaF-A of 89 aas and 1 TMS. (see family description for its functional properties (Chen and Montell 2020).
  Example: InaF-A of Drosophila melanogaster
  Protein: inaF-A (A8JUT0) - InaF-A - Drosophila melanogaster (Fruit fly) - 1 TMS

8.A.135.1.2  The TRP channel auxiliary subunit, InaF-B of 81 aas and 1 TMS. (see family description for its functional properties (Chen and Montell 2020).
  Example: InaF-B of Drosophila melanogaster
  Protein: inaF-B (A8WH76) - GEO10024p1 - Drosophila melanogaster (Fruit fly) - 1 TMS

8.A.135.1.3  The TRP channel auxiliary subunit, InaF-c of 140 aas and 1 TMS. (see family description for its functional properties (Chen and Montell 2020).
  Example: InaF-C of Drosophila melanogaster
  Protein: inaF-C (Q6IIF2) - GEO11103p1 - Drosophila melanogaster (Fruit fly) - 1 TMS

8.A.135.2.1  InaF-M1 (InaFM1 or Prr24) of 142 aas. Putative TRP channel regulatory subunit.
  Example: InaF-M1 of Homo sapiens
  Protein: INAFM1 (C9JVW0) - Putative transmembrane protein INAFM1 - Homo sapiens (Human) - 1 TMS - Membrane / Single-pass membrane protein

8.A.135.2.2  InaF-M2 (InaFM2) or Ogu1 of 153 aas and 1 TMS.
  Example: InaF-M2 of Homo sapiens.
  Protein: INAFM2 (P0DMQ5) - Putative transmembrane protein INAFM2 - Homo sapiens (Human) - 2 TMS - Membrane / Single-pass membrane protein

8.A.135.2.3  InaFM2 of 115 aas and 1 TMS.
  Example: InaFM2 of Halyomorpha halys (brown marmorated stink bug)
  Protein: XP_014273610.1 - Length: - Halyomorpha halys

8.A.135.2.4  Uncharacterized protein of 141 aas and 1 TMS.
  Example: UP of Cloeon dipterum
  Protein: CAB3365159.1 - Hypothetical predicted protein - Cloeon dipterum - 1 TMS

8.A.135.2.5  Uncharacteerized protein of 152 aas and 1 TMS
  Example: UP of Blattella germanica (German cockroach)
  Protein: PSN51050.1 - hypothetical protein C0J52_15408 - Blattella germanica - 1 TMS

8.A.135.2.6  Uncharacterized protein of 165 aas and 1 TMS.
  Example: UP of Portunus trituberculatus (swimming crab)
  Protein: MPD02914.1 - hypothetical protein E2C01_098523 - Portunus trituberculatus - 1 TMS